methionine adenosyltransferase
Rhea reaction RHEA:21080 (part 2 of 3)

Enzyme classification: EC 2.5.1.6, methionine adenosyltransferase
Equation: L-methionine + ATP + H2O = S-adenosyl-L-methionine + phosphate + diphosphate
Left side:
- L-methionine [L-methionine zwitterion]: CHEBI:57844; formula C5H11NO2S, charge 0; SMILES CSCC[C@H]([NH3+])C(=O)[O-]
- ATP [ATP(4−)]: CHEBI:30616; formula C10H12N5O13P3, charge -4; SMILES Nc1ncnc2c1ncn2[C@@H]1O[C@H](COP(=O)([O-])OP(=O)([O-])OP(=O)([O-])[O-])[C@@H](O)[C@H]1O
- H2O [water]: CHEBI:15377; formula H2O, charge 0; SMILES O
Right side:
- S-adenosyl-L-methionine [S-adenosyl-L-methionine zwitterion]: CHEBI:59789; formula C15H23N6O5S, charge 1; SMILES C[S+](CC[C@H]([NH3+])C(=O)[O-])C[C@H]1O[C@@H](n2cnc3c(N)ncnc32)[C@H](O)[C@@H]1O
- phosphate [hydrogenphosphate]: CHEBI:43474; formula HO4P, charge -2; SMILES O=P([O-])([O-])O
- diphosphate [diphosphate(3−)]: CHEBI:33019; formula HO7P2, charge -3; SMILES O=P([O-])([O-])OP(=O)([O-])O
Reaction SMILES (left to right): CSCC[C@H]([NH3+])C(=O)[O-].NC1=NC=NC2=C1N=CN2[C@@H]1O[C@H](COP(=O)([O-])OP(=O)([O-])OP(=O)([O-])[O-])[C@@H](O)[C@H]1O.[H]O[H]>>C[S+](CC[C@H]([NH3+])C(=O)[O-])C[C@H]1O[C@@H](N2C=NC3=C2N=CN=C3N)[C@H](O)[C@@H]1O.O=P([O-])([O-])O.O=P([O-])([O-])OP(=O)([O-])O
Status: approved, chemically balanced.
Gene Ontology function: GO:0004478 methionine adenosyltransferase activity
Cross-references: M-CSA M0009; Reactome R-HSA-174391.3; Reactome R-HSA-5603114.2; EcoCyc S-ADENMETSYN-RXN; MetaCyc S-ADENMETSYN-RXN; KEGG R00177

- Francisella tularensis subsp. mediasiatica (strain FSC147): metK, S-adenosylmethionine synthase (B2SFE1; by sequence model)
- Francisella tularensis subsp. novicida (strain ATCC 15482 / CCUG 33449 / U112): metK, S-adenosylmethionine synthase (A0Q862; by sequence model)
- Francisella tularensis subsp. tularensis (strain FSC 198): metK, S-adenosylmethionine synthase (Q14JT0; by sequence model)
- Francisella tularensis subsp. tularensis (strain SCHU S4 / Schu 4): metK, S-adenosylmethionine synthase (Q5NIC7; by sequence model)
- Francisella tularensis subsp. tularensis (strain WY96-3418): metK, S-adenosylmethionine synthase (A4IWA4; by sequence model)
- Frankia casuarinae (strain DSM 45818 / CECT 9043 / HFP020203 / CcI3): metK2, S-adenosylmethionine synthase 2 (Q2J843; by sequence model); metK1, S-adenosylmethionine synthase 1 (Q2J8P2; by sequence model)
- Fusobacterium nucleatum subsp. nucleatum (strain ATCC 25586 / DSM 15643 / BCRC 10681 / CIP 101130 / JCM 8532 / KCTC 2640 / LMG 13131 / VPI 4355): metK, S-adenosylmethionine synthase (Q8RGE5; by sequence model)
- Geobacillus kaustophilus (strain HTA426): metK, S-adenosylmethionine synthase (Q5KW02; by sequence model)
- Geobacillus sp. (strain WCH70): metK, S-adenosylmethionine synthase (C5D6E9; by sequence model)
- Geobacillus thermodenitrificans (strain NG80-2): metK, S-adenosylmethionine synthase (A4IRZ1; by sequence model)
- Geobacter metallireducens (strain ATCC 53774 / DSM 7210 / GS-15): metK, S-adenosylmethionine synthase (Q39W48; by sequence model)
- Geobacter sp. (strain M21): metK, S-adenosylmethionine synthase (C6E2L2; by sequence model)
- Geobacter sulfurreducens (strain ATCC 51573 / DSM 12127 / PCA): metK, S-adenosylmethionine synthase (P61946; by sequence model)
- Geotalea uraniireducens (strain Rf4) (Geobacter uraniireducens): metK, S-adenosylmethionine synthase (A5GA66; by sequence model)
- Glaesserella parasuis serovar 5 (strain SH0165) (Haemophilus parasuis): metK, S-adenosylmethionine synthase (B8F4B2; by sequence model)
- Gloeobacter violaceus (strain ATCC 29082 / PCC 7421): metK, S-adenosylmethionine synthase (Q7NHG0; by sequence model)
- Gloeothece citriformis (strain PCC 7424) (Cyanothece sp. (strain PCC 7424)): metK, S-adenosylmethionine synthase (B7KFF5; by sequence model)
- Gluconacetobacter diazotrophicus (strain ATCC 49037 / DSM 5601 / CCUG 37298 / CIP 103539 / LMG 7603 / PAl5): metK, S-adenosylmethionine synthase (A9HE98; by sequence model)
- Gluconobacter oxydans (strain 621H) (Gluconobacter suboxydans): metK, S-adenosylmethionine synthase (Q5FSK6; by sequence model)
- Gossypium hirsutum (Upland cotton) (Gossypium mexicanum): SAMS, S-adenosylmethionine synthase (A7L2Z6; by similarity)
- Granulibacter bethesdensis (strain ATCC BAA-1260 / CGDNIH1): metK, S-adenosylmethionine synthase (Q0BPF5; by sequence model)
- Haemophilus ducreyi (strain 35000HP / ATCC 700724): metK, S-adenosylmethionine synthase (Q7VNG7; by sequence model)
- Haemophilus influenzae (strain 86-028NP): metK, S-adenosylmethionine synthase (Q4QLC5; by sequence model)
- Haemophilus influenzae (strain ATCC 51907 / DSM 11121 / KW20 / Rd): metK, S-adenosylmethionine synthase (P43762; by sequence model)
- Haemophilus influenzae (strain PittEE): metK, S-adenosylmethionine synthase (A5UCT6; by sequence model)
- Haemophilus influenzae (strain PittGG): metK, S-adenosylmethionine synthase (A5UIU0; by sequence model)
- Hahella chejuensis (strain KCTC 2396): metK, S-adenosylmethionine synthase (Q2SLT3; by sequence model)
- Halalkalibacterium halodurans (strain ATCC BAA-125 / DSM 18197 / FERM 7344 / JCM 9153 / C-125) (Bacillus halodurans): metK, S-adenosylmethionine synthase (Q9K7Q9; by sequence model)
- Haloarcula marismortui (strain ATCC 43049 / DSM 3752 / JCM 8966 / VKM B-1809) (Halobacterium marismortui): mat, S-adenosylmethionine synthase (Q5V2S5; by sequence model)
- Halobacterium salinarum (strain ATCC 29341 / DSM 671 / R1): mat, S-adenosylmethionine synthase (B0R5A8; by sequence model)
- Halobacterium salinarum (strain ATCC 700922 / JCM 11081 / NRC-1) (Halobacterium halobium): mat, S-adenosylmethionine synthase (Q9HQ73; by sequence model)
- Haloquadratum walsbyi (strain DSM 16790 / HBSQ001): mat, S-adenosylmethionine synthase (Q18H49; by sequence model)
- Hamiltonella defensa subsp. Acyrthosiphon pisum (strain 5AT): metK, S-adenosylmethionine synthase (C4K3W7; by sequence model)
- Helicobacter acinonychis (strain Sheeba): metK, S-adenosylmethionine synthase (Q17YQ7; by sequence model)
- Helicobacter hepaticus (strain ATCC 51449 / 3B1): metK, S-adenosylmethionine synthase (Q7VFY5; by sequence model)
- Helicobacter pylori (strain ATCC 700392 / 26695) (Campylobacter pylori): metK, S-adenosylmethionine synthase (P56460; by sequence model)
- Helicobacter pylori (strain DSM 105292 / G27): metK, S-adenosylmethionine synthase (B5Z9W8; by sequence model)
- Helicobacter pylori (strain HPAG1): metK, S-adenosylmethionine synthase (Q1CUW4; by sequence model)
- Helicobacter pylori (strain J99 / ATCC 700824) (Campylobacter pylori J99): metK, S-adenosylmethionine synthase (Q9ZMN5; by sequence model)
- Helicobacter pylori (strain P12): metK, S-adenosylmethionine synthase (B6JPU7; by sequence model)
- Helicobacter pylori (strain Shi470): metK, S-adenosylmethionine synthase (B2US27; by sequence model)
- Herminiimonas arsenicoxydans: metK, S-adenosylmethionine synthase (A4G977; by sequence model)
- Histophilus somni (strain 129Pt) (Haemophilus somnus): metK, S-adenosylmethionine synthase (Q0I559; by sequence model)
- Histophilus somni (strain 2336) (Haemophilus somnus): metK, S-adenosylmethionine synthase (B0UWT3; by sequence model)
- Hordeum vulgare (Barley): SAM1, S-adenosylmethionine synthase 1 (P50299; by similarity); SAM4, S-adenosylmethionine synthase 4 (Q4LB21; by similarity); SAM3, S-adenosylmethionine synthase 3 (Q4LB22; by similarity); SAM2, S-adenosylmethionine synthase 2 (Q4LB23; by similarity)
- Hydrogenovibrio crunogenus (strain DSM 25203 / XCL-2) (Thiomicrospira crunogena): metK, S-adenosylmethionine synthase (Q31EL0; by sequence model)
- Hyperthermus butylicus (strain DSM 5456 / JCM 9403 / PLM1-5): mat, S-adenosylmethionine synthase (A2BIZ8; by sequence model)
- Hyphomonas neptunium (strain ATCC 15444): metK, S-adenosylmethionine synthase (Q0C429; by sequence model)
- Idiomarina loihiensis (strain ATCC BAA-735 / DSM 15497 / L2-TR): metK, S-adenosylmethionine synthase (Q5QVM7; by sequence model)
- Jannaschia sp. (strain CCS1): metK, S-adenosylmethionine synthase (Q28UI9; by sequence model)
- Janthinobacterium sp. (strain Marseille) (Minibacterium massiliensis): metK, S-adenosylmethionine synthase (A6T2Z1; by sequence model)
- Klebsiella pneumoniae subsp. pneumoniae (strain ATCC 700721 / MGH 78578): metK, S-adenosylmethionine synthase (A6TDV1; by sequence model)
- Klebsiella variicola (strain 342) (Klebsiella pneumoniae): metK, S-adenosylmethionine synthase (B5XUA8; by sequence model)
- Kosmotoga olearia (strain ATCC BAA-1733 / DSM 21960 / TBF 19.5.1): metK, S-adenosylmethionine synthase (C5CD66; by sequence model)
- Lachnoclostridium phytofermentans (strain ATCC 700394 / DSM 18823 / ISDg) (Clostridium phytofermentans): metK, S-adenosylmethionine synthase (A9KL72; by sequence model)
- Lacticaseibacillus casei (strain BL23) (Lactobacillus casei): metK, S-adenosylmethionine synthase (B3WCC9; by sequence model)
- Lacticaseibacillus paracasei (strain ATCC 334 / BCRC 17002 / CCUG 31169 / CIP 107868 / KCTC 3260 / NRRL B-441) (Lactobacillus paracasei): metK, S-adenosylmethionine synthase (Q03AU4; by sequence model)
- Lactiplantibacillus plantarum (strain ATCC BAA-793 / NCIMB 8826 / WCFS1) (Lactobacillus plantarum): metK, S-adenosylmethionine synthase (Q88XB8; by sequence model)
- Lactobacillus acidophilus (strain ATCC 700396 / NCK56 / N2 / NCFM): metK, S-adenosylmethionine synthase (Q5FIN8; by sequence model)
- Lactobacillus helveticus (strain DPC 4571): metK, S-adenosylmethionine synthase (A8YWU7; by sequence model)
- Lactobacillus johnsonii (strain CNCM I-12250 / La1 / NCC 533): metK, S-adenosylmethionine synthase (Q74KS4; by sequence model)
- Lactococcus lactis subsp. cremoris (strain MG1363): metK, S-adenosylmethionine synthase (A2RN40; by sequence model)
- Lactococcus lactis subsp. cremoris (strain SK11): metK, S-adenosylmethionine synthase (Q02WN8; by sequence model)
- Lactococcus lactis subsp. lactis (strain IL1403) (Streptococcus lactis): metK, S-adenosylmethionine synthase (Q9CEE0; by sequence model)
- Laribacter hongkongensis (strain HLHK9): metK, S-adenosylmethionine synthase (C1DCT7; by sequence model)
- Latilactobacillus sakei subsp. sakei (strain 23K) (Lactobacillus sakei subsp. sakei): metK, S-adenosylmethionine synthase (Q38YF8; by sequence model)
- Legionella jeonii: metK, S-adenosylmethionine synthase (Q7WYG5; by sequence model)
- Legionella pneumophila (strain Corby): metK, S-adenosylmethionine synthase (A5IDK5; by sequence model)
- Legionella pneumophila (strain Lens): metK, S-adenosylmethionine synthase (Q5WV18; by sequence model)
- Legionella pneumophila (strain Paris): metK, S-adenosylmethionine synthase (Q5X3N0; by sequence model)
- Legionella pneumophila subsp. pneumophila (strain Philadelphia 1 / ATCC 33152 / DSM 7513): metK, S-adenosylmethionine synthase (Q5ZTY6; by sequence model)
- Leifsonia xyli subsp. xyli (strain CTCB07): metK, S-adenosylmethionine synthase (Q6AF79; by sequence model)
- Leptospira borgpetersenii serovar Hardjo-bovis (strain JB197): metK, S-adenosylmethionine synthase (Q04SB8; by sequence model)
- Leptospira borgpetersenii serovar Hardjo-bovis (strain L550): metK, S-adenosylmethionine synthase (Q050E4; by sequence model)
- Leptospira interrogans serogroup Icterohaemorrhagiae serovar Lai (strain 56601): metK, S-adenosylmethionine synthase (Q8CXS7; by sequence model)
- Leptospira interrogans serogroup Icterohaemorrhagiae serovar copenhageni (strain Fiocruz L1-130): metK, S-adenosylmethionine synthase (Q72SM5; by sequence model)
- Leptothrix cholodnii (strain ATCC 51168 / LMG 8142 / SP-6) (Leptothrix discophora (strain SP-6)): metK, S-adenosylmethionine synthase (B1Y6S3; by sequence model)
- Leuconostoc citreum (strain KM20): metK, S-adenosylmethionine synthase (B1N092; by sequence model)
- Leuconostoc mesenteroides subsp. mesenteroides (strain ATCC 8293 / DSM 20343 / BCRC 11652 / CCM 1803 / JCM 6124 / NCDO 523 / NBRC 100496 / NCIMB 8023 / NCTC 12954 / NRRL B-1118 / 37Y): metK, S-adenosylmethionine synthase (Q03VI4; by sequence model)
- Levilactobacillus brevis (strain ATCC 367 / BCRC 12310 / CIP 105137 / JCM 1170 / LMG 11437 / NCIMB 947 / NCTC 947) (Lactobacillus brevis): metK, S-adenosylmethionine synthase (Q03QA4; by sequence model)
- Ligilactobacillus salivarius (strain UCC118) (Lactobacillus salivarius): metK, S-adenosylmethionine synthase (Q1WUT4; by sequence model)
- Limosilactobacillus fermentum (strain NBRC 3956 / LMG 18251) (Lactobacillus fermentum): metK, S-adenosylmethionine synthase (B2GDG2; by sequence model)
- Limosilactobacillus reuteri (strain DSM 20016) (Lactobacillus reuteri): metK, S-adenosylmethionine synthase (A5VL29; by sequence model)
- Limosilactobacillus reuteri subsp. reuteri (strain JCM 1112) (Lactobacillus reuteri): metK, S-adenosylmethionine synthase (B2G8G3; by sequence model)
- Listeria innocua serovar 6a (strain ATCC BAA-680 / CLIP 11262): metK, S-adenosylmethionine synthase (Q92AZ5; by sequence model)
- Listeria monocytogenes serotype 4a (strain HCC23): metK, S-adenosylmethionine synthase (B8DFQ7; by sequence model)
- Listeria monocytogenes serotype 4b (strain CLIP80459): metK, S-adenosylmethionine synthase (C1KVW3; by sequence model)
- Listeria monocytogenes serotype 4b (strain F2365): metK, S-adenosylmethionine synthase (Q71Z03; by sequence model)
- Listeria monocytogenes serovar 1/2a (strain ATCC BAA-679 / EGD-e): metK, S-adenosylmethionine synthase (Q8Y6M0; by sequence model)
- Listeria welshimeri serovar 6b (strain ATCC 35897 / DSM 20650 / CCUG 15529 / CIP 8149 / NCTC 11857 / SLCC 5334 / V8): metK, S-adenosylmethionine synthase (A0AJB9; by sequence model)
- Litchi chinensis (Lychee): SAMS, S-adenosylmethionine synthase (Q84MM2; by similarity)
- Macaca fascicularis (Crab-eating macaque) (Cynomolgus monkey): MAT2A, S-adenosylmethionine synthase isoform type-2 (Q4R924; by similarity)
- Magnetococcus marinus (strain ATCC BAA-1437 / JCM 17883 / MC-1): metK, S-adenosylmethionine synthase (A0LCX5; by sequence model)
- Mannheimia succiniciproducens (strain KCTC 0769BP / MBEL55E): metK, S-adenosylmethionine synthase (Q65UT4; by sequence model)
- Maricaulis maris (strain MCS10) (Caulobacter maris): metK, S-adenosylmethionine synthase (Q0ALW2; by sequence model)
- Maridesulfovibrio salexigens (strain ATCC 14822 / DSM 2638 / NCIMB 8403 / VKM B-1763) (Desulfovibrio salexigens): metK, S-adenosylmethionine synthase (C6C1U5; by sequence model)
- Marinobacter nauticus (strain ATCC 700491 / DSM 11845 / VT8) (Marinobacter aquaeolei): metK, S-adenosylmethionine synthase (A1U547; by sequence model)
- Marinomonas sp. (strain MWYL1): metK, S-adenosylmethionine synthase (A6W3D6; by sequence model)
- Medicago sativa subsp. falcata (Sickle medic) (Medicago falcata): SAMS, S-adenosylmethionine synthase (A4ULF8; by similarity)
- Medicago truncatula (Barrel medic) (Medicago tribuloides): METK, S-adenosylmethionine synthase (A4PU48; by similarity)
- Mesembryanthemum crystallinum (Common ice plant) (Cryophytum crystallinum): METK, S-adenosylmethionine synthase (P93254; by similarity)
- Mesoplasma florum (strain ATCC 33453 / NBRC 100688 / NCTC 11704 / L1) (Acholeplasma florum): metK, S-adenosylmethionine synthase (Q6F1M6; by sequence model)
- Mesorhizobium japonicum (strain LMG 29417 / CECT 9101 / MAFF 303099) (Mesorhizobium loti (strain MAFF 303099)): metK, S-adenosylmethionine synthase (Q98A80; by sequence model)
- Methanobrevibacter smithii (strain ATCC 35061 / DSM 861 / OCM 144 / PS): mat, S-adenosylmethionine synthase (A5UMW7; by sequence model)
- Methanococcoides burtonii (strain DSM 6242 / NBRC 107633 / OCM 468 / ACE-M): mat, S-adenosylmethionine synthase (Q12WC8; by sequence model)
- Methanococcus aeolicus (strain ATCC BAA-1280 / DSM 17508 / OCM 812 / Nankai-3): mat, S-adenosylmethionine synthase (A6UU75; by sequence model)
- Methanococcus maripaludis (Methanococcus deltae): mat, S-adenosylmethionine synthase (P0CW62; by sequence model)
- Methanococcus maripaludis (strain C5 / ATCC BAA-1333): mat, S-adenosylmethionine synthase (A4G0T1; by sequence model)
- Methanococcus maripaludis (strain C6 / ATCC BAA-1332): mat, S-adenosylmethionine synthase (A9A923; by sequence model)
- Methanococcus maripaludis (strain C7 / ATCC BAA-1331): mat, S-adenosylmethionine synthase (A6VHQ4; by sequence model)
- Methanococcus maripaludis (strain DSM 14266 / JCM 13030 / NBRC 101832 / S2 / LL): mat, S-adenosylmethionine synthase (P0CW63; by sequence model)
- Methanococcus vannielii (strain ATCC 35089 / DSM 1224 / JCM 13029 / OCM 148 / SB): mat, S-adenosylmethionine synthase (A6UQS6; by sequence model)
- Methanopyrus kandleri (strain AV19 / DSM 6324 / JCM 9639 / NBRC 100938): mat, S-adenosylmethionine synthase (Q8TV85; by sequence model)
- Methanoregula boonei (strain DSM 21154 / JCM 14090 / 6A8): mat, S-adenosylmethionine synthase (A7I771; by sequence model)
- Methanosarcina acetivorans (strain ATCC 35395 / DSM 2834 / JCM 12185 / C2A): mat, S-adenosylmethionine synthase (Q8TU57; by sequence model)
- Methanosarcina barkeri (strain Fusaro / DSM 804): mat, S-adenosylmethionine synthase (Q46CW6; by sequence model)
- Methanosarcina mazei (strain ATCC BAA-159 / DSM 3647 / Goe1 / Go1 / JCM 11833 / OCM 88) (Methanosarcina frisia): mat, S-adenosylmethionine synthase (Q8PWS4; by sequence model)
- Methanosphaera stadtmanae (strain ATCC 43021 / DSM 3091 / JCM 11832 / MCB-3): mat, S-adenosylmethionine synthase (Q2NEB3; by sequence model)
- Methanospirillum hungatei JF-1 (strain ATCC 27890 / DSM 864 / NBRC 100397 / JF-1): mat, S-adenosylmethionine synthase (Q2FN14; by sequence model)
- Methanothermobacter marburgensis (strain ATCC BAA-927 / DSM 2133 / JCM 14651 / NBRC 100331 / OCM 82 / Marburg) (Methanobacterium thermoautotrophicum): mat, S-adenosylmethionine synthase (P26498)
- Methanothermobacter thermautotrophicus (strain ATCC 29096 / DSM 1053 / JCM 10044 / NBRC 100330 / Delta H) (Methanobacterium thermoautotrophicum): mat, S-adenosylmethionine synthase (O27429)
- Methanothrix thermoacetophila (strain DSM 6194 / JCM 14653 / NBRC 101360 / PT) (Methanosaeta thermophila): mat, S-adenosylmethionine synthase (A0B742; by sequence model)
- Methylibium petroleiphilum (strain ATCC BAA-1232 / LMG 22953 / PM1): metK, S-adenosylmethionine synthase (A2SKW6; by sequence model)
- Methylobacillus flagellatus (strain ATCC 51484 / DSM 6875 / VKM B-1610 / KT): metK, S-adenosylmethionine synthase (Q1H4X2; by sequence model)
- Methylobacterium nodulans (strain LMG 21967 / CNCM I-2342 / ORS 2060): metK, S-adenosylmethionine synthase (B8IST7; by sequence model)
- Methylobacterium radiotolerans (strain ATCC 27329 / DSM 1819 / JCM 2831 / NBRC 15690 / NCIMB 10815 / 0-1): metK, S-adenosylmethionine synthase (B1M4Z8; by sequence model)
- Methylobacterium sp. (strain 4-46): metK, S-adenosylmethionine synthase (B0UPH0; by sequence model)
- Methylococcus capsulatus (strain ATCC 33009 / NCIMB 11132 / Bath): metK, S-adenosylmethionine synthase (Q60CG7; by sequence model)
- Methylorubrum extorquens (strain CM4 / NCIMB 13688) (Methylobacterium extorquens): metK, S-adenosylmethionine synthase (B7KW92; by sequence model)
- Methylorubrum extorquens (strain PA1) (Methylobacterium extorquens): metK, S-adenosylmethionine synthase (A9W731; by sequence model)
- Methylorubrum populi (strain ATCC BAA-705 / NCIMB 13946 / BJ001) (Methylobacterium populi): metK, S-adenosylmethionine synthase (B1ZKT6; by sequence model)
- Microcystis aeruginosa (strain NIES-843 / IAM M-2473): metK, S-adenosylmethionine synthase (B0JUH1; by sequence model)
- Moorella thermoacetica (strain ATCC 39073 / JCM 9320): metK, S-adenosylmethionine synthase (Q2RK28; by sequence model)
- Musa acuminata (Banana) (Musa cavendishii): METK, S-adenosylmethionine synthase (O22338; by similarity)
- Mycobacterium avium (strain 104): metK, S-adenosylmethionine synthase (A0QI26; by sequence model)
- Mycobacterium bovis (strain ATCC BAA-935 / AF2122/97): metK, S-adenosylmethionine synthase (Q7U051; by sequence model)
- Mycobacterium bovis (strain BCG / Pasteur 1173P2): metK, S-adenosylmethionine synthase (A1KII1; by sequence model)
- Mycobacterium bovis (strain BCG / Tokyo 172 / ATCC 35737 / TMC 1019): metK, S-adenosylmethionine synthase (C1AN37; by sequence model)
- Mycobacterium leprae (strain Br4923): metK, S-adenosylmethionine synthase (B8ZUM2; by sequence model)
- Mycobacterium leprae (strain TN): metK, S-adenosylmethionine synthase (Q9CCQ4; by sequence model)
- Mycobacterium marinum (strain ATCC BAA-535 / M): metK, S-adenosylmethionine synthase (B2HP50; by sequence model)
- Mycobacterium sp. (strain JLS): metK, S-adenosylmethionine synthase (A3PZ71; by sequence model)
- Mycobacterium sp. (strain KMS): metK, S-adenosylmethionine synthase (A1UFL0; by sequence model)
- Mycobacterium sp. (strain MCS): metK, S-adenosylmethionine synthase (Q1B9F3; by sequence model)
- Mycobacterium tuberculosis (strain ATCC 25177 / H37Ra): metK, S-adenosylmethionine synthase (A5U294; by sequence model)
- Mycobacterium tuberculosis (strain ATCC 25618 / H37Rv): metK, S-adenosylmethionine synthase (P9WGV1; by sequence model)
- Mycobacterium tuberculosis (strain CDC 1551 / Oshkosh): metK, S-adenosylmethionine synthase (P9WGV0; by sequence model)
- Mycobacterium ulcerans (strain Agy99): metK, S-adenosylmethionine synthase (A0PPJ8; by sequence model)
- Mycolicibacterium gilvum (strain PYR-GCK) (Mycobacterium gilvum (strain PYR-GCK)): metK, S-adenosylmethionine synthase (A4TBZ0; by sequence model)
- Mycolicibacterium paratuberculosis (strain ATCC BAA-968 / K-10) (Mycobacterium paratuberculosis): metK, S-adenosylmethionine synthase (Q741G5; by sequence model)
- Mycolicibacterium smegmatis (Mycobacterium smegmatis): metK, S-adenosylmethionine synthase (Q7WYN1; by sequence model)
- Mycolicibacterium smegmatis (strain ATCC 700084 / mc(2)155) (Mycobacterium smegmatis): metK, S-adenosylmethionine synthase (A0QWT3; by sequence model)
- Mycolicibacterium vanbaalenii (strain DSM 7251 / JCM 13017 / BCRC 16820 / KCTC 9966 / NRRL B-24157 / PYR-1) (Mycobacterium vanbaalenii): metK, S-adenosylmethionine synthase (A1T8H7; by sequence model)
- Mycoplasma capricolum subsp. capricolum (strain California kid / ATCC 27343 / NCTC 10154): metK, S-adenosylmethionine synthase (Q2SS11; by sequence model)
- Mycoplasma mycoides subsp. mycoides SC (strain CCUG 32753 / NCTC 10114 / PG1): metK, S-adenosylmethionine synthase (Q6MTB6; by sequence model)
- Mycoplasmoides genitalium (strain ATCC 33530 / DSM 19775 / NCTC 10195 / G37) (Mycoplasma genitalium): metK, S-adenosylmethionine synthase (P47293; by sequence model)
- Mycoplasmoides pneumoniae (strain ATCC 29342 / M129 / Subtype 1) (Mycoplasma pneumoniae): metK, S-adenosylmethionine synthase (P78003; by sequence model)
- Mycoplasmopsis pulmonis (strain UAB CTIP) (Mycoplasma pulmonis): metK, S-adenosylmethionine synthase (Q98PM0; by sequence model)
- Mycoplasmopsis synoviae (strain 53) (Mycoplasma synoviae): metK, S-adenosylmethionine synthase (Q4A5F4; by sequence model)
- Myxococcus xanthus: metK, S-adenosylmethionine synthase (Q84FD3; by sequence model)
- Myxococcus xanthus (strain DK1622): metK, S-adenosylmethionine synthase (Q1CY83; by sequence model)
- Natronomonas pharaonis (strain ATCC 35678 / DSM 2160 / CIP 103997 / JCM 8858 / NBRC 14720 / NCIMB 2260 / Gabara) (Halobacterium pharaonis): mat, S-adenosylmethionine synthase (Q3IQF5; by sequence model)
- Neisseria gonorrhoeae (strain ATCC 700825 / FA 1090): metK, S-adenosylmethionine synthase (Q5FAC0; by sequence model)
- Neisseria gonorrhoeae (strain NCCP11945): metK, S-adenosylmethionine synthase (B4RQ36; by sequence model)
- Neisseria meningitidis serogroup A / serotype 4A (strain DSM 15465 / Z2491): metK, S-adenosylmethionine synthase (Q9JVV6; by sequence model)
- Neisseria meningitidis serogroup B (strain ATCC BAA-335 / MC58): metK, S-adenosylmethionine synthase (Q9JY09; by sequence model)
- Neisseria meningitidis serogroup C (strain 053442): metK, S-adenosylmethionine synthase (A9M1V8; by sequence model)
- Neisseria meningitidis serogroup C / serotype 2a (strain ATCC 700532 / DSM 15464 / FAM18): metK, S-adenosylmethionine synthase (A1KS98; by sequence model)
- Nicotiana tabacum (Common tobacco): SAMS2, S-adenosylmethionine synthase 2 (Q6SYB9; by similarity); SAMS1, S-adenosylmethionine synthase 1 (Q9M7K8; by similarity)
- Nitratidesulfovibrio vulgaris (strain ATCC 29579 / DSM 644 / CCUG 34227 / NCIMB 8303 / VKM B-1760 / Hildenborough) (Desulfovibrio vulgaris): metK, S-adenosylmethionine synthase (Q729A3; by sequence model)
- Nitratidesulfovibrio vulgaris (strain DP4) (Desulfovibrio vulgaris): metK, S-adenosylmethionine synthase (A1VBJ1; by sequence model)
- Nitratidesulfovibrio vulgaris (strain DSM 19637 / Miyazaki F) (Desulfovibrio vulgaris): metK, S-adenosylmethionine synthase (B8DSC3; by sequence model)
- Nitratiruptor sp. (strain SB155-2): metK, S-adenosylmethionine synthase (A6Q1Z8; by sequence model)
- Nitrobacter hamburgensis (strain DSM 10229 / NCIMB 13809 / X14): metK, S-adenosylmethionine synthase (Q1QJR5; by sequence model)
- Nitrosococcus oceani (strain ATCC 19707 / BCRC 17464 / JCM 30415 / NCIMB 11848 / C-107): metK, S-adenosylmethionine synthase (Q3J7R5; by sequence model)
- Nitrosomonas europaea (strain ATCC 19718 / CIP 103999 / KCTC 2705 / NBRC 14298): metK, S-adenosylmethionine synthase (Q82WL2; by sequence model)
- Nitrosomonas eutropha (strain DSM 101675 / C91 / Nm57): metK, S-adenosylmethionine synthase (Q0AEV7; by sequence model)
- Nitrosospira multiformis (strain ATCC 25196 / NCIMB 11849 / C 71): metK, S-adenosylmethionine synthase (Q2Y5Z1; by sequence model)
- Nocardia farcinica (strain IFM 10152): metK, S-adenosylmethionine synthase (Q5YTN0; by sequence model)
- Nocardioides sp. (strain ATCC BAA-499 / JS614): metK, S-adenosylmethionine synthase (A1SJF9; by sequence model)
- Nostoc punctiforme (strain ATCC 29133 / PCC 73102): metK, S-adenosylmethionine synthase (B2IUI4; by sequence model)
- Novosphingobium aromaticivorans (strain ATCC 700278 / DSM 12444 / CCUG 56034 / CIP 105152 / NBRC 16084 / F199): metK, S-adenosylmethionine synthase (Q2GBP1; by sequence model)
- Oceanobacillus iheyensis (strain DSM 14371 / CIP 107618 / JCM 11309 / KCTC 3954 / HTE831): metK, S-adenosylmethionine synthase (Q8EP05; by sequence model)
- Oenococcus oeni (strain ATCC BAA-331 / PSU-1): metK, S-adenosylmethionine synthase (Q04FL3; by sequence model)
- Oleidesulfovibrio alaskensis (strain ATCC BAA-1058 / DSM 17464 / G20) (Desulfovibrio alaskensis): metK, S-adenosylmethionine synthase (Q311V1; by sequence model)
- Oryza sativa subsp. indica (Rice): SAM1, S-adenosylmethionine synthase 1 (A2Y053; by similarity)
- Oryza sativa subsp. japonica (Rice): SAM2, S-adenosylmethionine synthase 2 (P93438; by similarity); SAM1, S-adenosylmethionine synthase 1 (Q0DKY4; by similarity); METK3, S-adenosylmethionine synthase 3 (Q9LGU6; by similarity)
- Ostreococcus lucimarinus (strain CCE9901): METK-1, S-adenosylmethionine synthase (A4S779; by similarity)
- Ostreococcus tauri (Marine green alga): METK, S-adenosylmethionine synthase (Q00VB2; by similarity)
- Parabacteroides distasonis (strain ATCC 8503 / DSM 20701 / CIP 104284 / JCM 5825 / NCTC 11152): metK, S-adenosylmethionine synthase (A6LEL4; by sequence model)
- Paraburkholderia phymatum (strain DSM 17167 / CIP 108236 / LMG 21445 / STM815) (Burkholderia phymatum): metK, S-adenosylmethionine synthase (B2JJY6; by sequence model)
- Paraburkholderia phytofirmans (strain DSM 17436 / LMG 22146 / PsJN) (Burkholderia phytofirmans): metK, S-adenosylmethionine synthase (B2T1P7; by sequence model)
- Paraburkholderia xenovorans (strain LB400): metK, S-adenosylmethionine synthase (Q146W0; by sequence model)
- Paracidovorax citrulli (strain AAC00-1) (Acidovorax citrulli): metK, S-adenosylmethionine synthase (A1TKT9; by sequence model)
- Paracoccus denitrificans (strain Pd 1222): metK, S-adenosylmethionine synthase (A1B374; by sequence model)
- Parafrankia sp. (strain EAN1pec): metK, S-adenosylmethionine synthase (A8LE19; by sequence model)
- Paramagnetospirillum magneticum (strain ATCC 700264 / AMB-1) (Magnetospirillum magneticum): metK, S-adenosylmethionine synthase (Q2VYQ2; by sequence model)
- Parasynechococcus marenigrum (strain WH8102): metK, S-adenosylmethionine synthase (Q7U4S6; by sequence model)
- Parvibaculum lavamentivorans (strain DS-1 / DSM 13023 / NCIMB 13966): metK, S-adenosylmethionine synthase (A7HZ88; by sequence model)
- Pasteurella multocida (strain Pm70): metK, S-adenosylmethionine synthase (P57897; by sequence model)
- Pectobacterium atrosepticum (strain SCRI 1043 / ATCC BAA-672) (Erwinia carotovora subsp. atroseptica): metK, S-adenosylmethionine synthase (Q6D081; by sequence model)
- Pectobacterium carotovorum subsp. carotovorum (strain PC1): metK, S-adenosylmethionine synthase (C6DFI3; by sequence model)
- Pediococcus pentosaceus (strain ATCC 25745 / CCUG 21536 / LMG 10740 / 183-1w): metK, S-adenosylmethionine synthase (Q03GG8; by sequence model)
- Pelagibacter ubique (strain HTCC1062): metK, S-adenosylmethionine synthase (Q4FNN1; by sequence model)
- Pelodictyon phaeoclathratiforme (strain DSM 5477 / BU-1): metK, S-adenosylmethionine synthase (B4SD42; by sequence model)
- Pelotomaculum thermopropionicum (strain DSM 13744 / JCM 10971 / SI): metK, S-adenosylmethionine synthase (A5CYJ7; by sequence model)
- Petroselinum crispum (Parsley) (Petroselinum hortense): SMS-1, S-adenosylmethionine synthase 1 (P31155; by similarity); SMS-2, S-adenosylmethionine synthase 2 (P31156; by similarity)
- Petrotoga mobilis (strain DSM 10674 / SJ95): metK, S-adenosylmethionine synthase (A9BHX2; by sequence model)
- Petunia hybrida (Petunia): SAM1, S-adenosylmethionine synthase 1 (P48498; by similarity); SAM2, S-adenosylmethionine synthase 2 (Q9SBQ5; by similarity); SAM3, S-adenosylmethionine synthase 3 (Q9SBQ7; by similarity)
- Phaseolus lunatus (Lima bean) (Phaseolus limensis): SAMS, S-adenosylmethionine synthase (Q8W3Y4; by similarity)
- Phocaeicola vulgatus (strain ATCC 8482 / DSM 1447 / JCM 5826 / CCUG 4940 / NBRC 14291 / NCTC 11154) (Bacteroides vulgatus): metK, S-adenosylmethionine synthase (A6KZL1; by sequence model)
- Photobacterium profundum (strain SS9): metK, S-adenosylmethionine synthase (Q6LMM8; by sequence model)
- Photorhabdus laumondii subsp. laumondii (strain DSM 15139 / CIP 105565 / TT01) (Photorhabdus luminescens subsp. laumondii): metK, S-adenosylmethionine synthase (Q7N119; by sequence model)
- Picea sitchensis (Sitka spruce) (Pinus sitchensis): METK1, S-adenosylmethionine synthase 1 (A9NUH8; by similarity); METK2, S-adenosylmethionine synthase 2 (A9NYY0; by similarity); METK3, S-adenosylmethionine synthase 3 (A9P2P4; by similarity)
- Picosynechococcus sp. (strain ATCC 27264 / PCC 7002 / PR-6) (Agmenellum quadruplicatum): metK, S-adenosylmethionine synthase (B1XPB0; by sequence model)
- Picrophilus torridus (strain ATCC 700027 / DSM 9790 / JCM 10055 / NBRC 100828 / KAW 2/3): mat, S-adenosylmethionine synthase (Q6L123; by sequence model)
- Pinus banksiana (Jack pine) (Pinus divaricata): METK, S-adenosylmethionine synthase (P50300; by similarity)
- Pinus contorta (Shore pine) (Lodgepole pine): SAMS2, S-adenosylmethionine synthase 2 (Q9FVG7; by similarity); SAMS1, S-adenosylmethionine synthase 1 (Q9FVG8; by similarity)
- Pisum sativum (Garden pea) (Lathyrus oleraceus): SAMS1, S-adenosylmethionine synthase 1 (P49612; by similarity); SAMS2, S-adenosylmethionine synthase 2 (P49613; by similarity)
- Polaromonas naphthalenivorans (strain CJ2): metK, S-adenosylmethionine synthase (A1VK01; by sequence model)
- Polaromonas sp. (strain JS666 / ATCC BAA-500): metK, S-adenosylmethionine synthase (Q12FG9; by sequence model)
- Polynucleobacter asymbioticus (strain DSM 18221 / CIP 109841 / QLW-P1DMWA-1) (Polynucleobacter necessarius subsp. asymbioticus): metK, S-adenosylmethionine synthase (A4T0F0; by sequence model)
- Polynucleobacter necessarius subsp. necessarius (strain STIR1): metK, S-adenosylmethionine synthase (B1XSH9; by sequence model)
- Pongo abelii (Sumatran orangutan) (Pongo pygmaeus abelii): MAT2A, S-adenosylmethionine synthase isoform type-2 (Q5R5H1; by similarity)
- Populus deltoides (Eastern poplar) (Eastern cottonwood): METK, S-adenosylmethionine synthase (P47916; by similarity)
- Populus trichocarpa (Western balsam poplar) (Populus balsamifera subsp. trichocarpa): METK1, S-adenosylmethionine synthase 1 (A9P822; by similarity); METK2, S-adenosylmethionine synthase 2 (A9PDZ7; by similarity); METK3, S-adenosylmethionine synthase 3 (A9PEK8; by similarity); METK4, S-adenosylmethionine synthase 4 (A9PHC5; by similarity); METK5, S-adenosylmethionine synthase 5 (A9PHE9; by similarity)
- Porphyromonas gingivalis (strain ATCC 33277 / DSM 20709 / CIP 103683 / JCM 12257 / NCTC 11834 / 2561): metK, S-adenosylmethionine synthase (B2RLV1; by sequence model)
- Porphyromonas gingivalis (strain ATCC BAA-308 / W83): metK, S-adenosylmethionine synthase (Q7MTQ0; by sequence model)
- Prochlorococcus marinus (strain AS9601): metK, S-adenosylmethionine synthase (A2BPB2; by sequence model)
- Prochlorococcus marinus (strain MIT 9211): metK, S-adenosylmethionine synthase (A9BDW6; by sequence model)
- Prochlorococcus marinus (strain MIT 9215): metK, S-adenosylmethionine synthase (A8G2X2; by sequence model)
- Prochlorococcus marinus (strain MIT 9301): metK, S-adenosylmethionine synthase (A3PB34; by sequence model)
- Prochlorococcus marinus (strain MIT 9303): metK, S-adenosylmethionine synthase (A2CBU3; by sequence model)
- Prochlorococcus marinus (strain MIT 9312): metK, S-adenosylmethionine synthase (Q31CL7; by sequence model)
- Prochlorococcus marinus (strain MIT 9313): metK, S-adenosylmethionine synthase (Q7V5A2; by sequence model)
- Prochlorococcus marinus (strain MIT 9515): metK, S-adenosylmethionine synthase (A2BUU2; by sequence model)
- Prochlorococcus marinus (strain NATL1A): metK, S-adenosylmethionine synthase (A2C0F4; by sequence model)
- Prochlorococcus marinus (strain NATL2A): metK, S-adenosylmethionine synthase (Q46H57; by sequence model)
- Prochlorococcus marinus (strain SARG / CCMP1375 / SS120): metK, S-adenosylmethionine synthase (Q7VDM7; by sequence model)
- Prochlorococcus marinus subsp. pastoris (strain CCMP1986 / NIES-2087 / MED4): metK, S-adenosylmethionine synthase (Q7V2Y8; by sequence model)
